COX15: pathway-derived functional interactions
Reactome functional interaction network. Organism: Homo sapiens.

COX15 acts on [catalysis, same complex] COA3.
COX15 acts on [catalysis] CMC1, COA1, COX14, COX17, COX20, COX4I1, COX4I2, COX5A, COX6C, COX7B, COX7C, COX8A, COX8C, MT-CO1, MT-CO2, SMIM20, SURF1, TIMM21, TMEM177.
COX15 is functionally linked, without direction, to [same complex] COA5, COQ10A, COQ10B, COX11, COX16, COX19, SCO1, SCO2.